MetaCyc pathway: melatonin degradation III

3 reactions in ModelSEED biochemistry, ordered through shared intermediates.

1. rxn21372 | N1-acetyl-N2-formyl-5-methoxykynuramine synthase | H2O2 + Melatonin => 2 H+ + Formyl-N-acetyl-5-methoxykynurenamine
2. rxn21374 | N1-acetyl-N2-formyl-5-methoxykynuramine formamidase | H2O + Formyl-N-acetyl-5-methoxykynurenamine => Formate + H+ + AMK
3. rxn43948 | N1-acetyl-N2-formyl-5-methoxykynuramine synthase | 2 H2O2 + Melatonin => 2 H2O + Formyl-N-acetyl-5-methoxykynurenamine

Classes: Melatonin Degradation; Hormone Degradation; Degradation/Utilization/Assimilation

Contained in: superpathway of melatonin degradation